Metabolomics profile in acute respiratory distress syndrome by nuclear magnetic resonance spectroscopy in patients with community-acquired pneumonia
Metabolomics profile in acute respiratory distress syndrome by nuclear magnetic resonance spectroscopy in patients with community-acquired pneumonia. Yongqin Yan, et al. Respir Res. 2022;23:172. PMC9235271, F5

Metabolic pathway analysis. Metabolic pathway changes in serum between A community-acquired pneumonia (CAP) with and without acquired respiratory distress syndrome (ARDS) groups; and B before and after treatment in the CAP with ARDS group. Metabolic pathway changes in urine between C CAP with and without ARDS groups; and D before and after treatment in the CAP with ARDS group. The yellow or green shades represent significantly increased and decreased levels of metabolites, respectively. E Correlation heatmap of metabolites with clinical parameters in the community-acquired pneumonia with acute respiratory distress syndrome. Only correlation coefficients > 0.4 (moderate correlation) and p-values > 0.05 are highlighted. Red and blue colors indicate positive and negative correlations, respectively, with darker colors indicating higher correlations. Cho choline, Gly glycine, Glc glucose, Pyr pyruvate, Lac lactate, Ile isoleucine, Leu leucine, Ala alanine, 3-HB 3-hydroxybutyrate, CoA coenzyme A, Aca acetoacetate, Acn acetone, TCA tricarboxylic acid, Cit citrate, Cre creatine, Crea creatinine, Nin nicotinate; Nim nicotinamide, 1-Mnim 1-methylnicotinamide; TC total cholesterol, LDL low-density lipoprotein, WBC white blood cell; NEUT#, absolute neutrophil count; LYMPH#, absolute lymphocyte count, Hb hemoglobin, PLT platelet, TBIL total bilirubin, AST aspartate aminotransferase, TP total protein, ALB albumin, BUN blood urea nitrogen, SCR serum creatinine; GLC, glucose; CK creatine kinase, LDH lactate dehydrogenase; CRP C-reactive protein, ESR erythrocyte sedimentation rate, PCT procalcitonin, IL interleukin, IFN interferon, CD4 cluster of differentiation 4; CD8 cluster of differentiation 8

Candidate Homo sapiens genes, from OCR of the figure and alias matching: CIT, NIN, ALB, CRP, CD4
Candidate Mus musculus genes, from OCR of the figure and alias matching: Cit, Nin, hb, tp, Alb, Scr, Crp, Cd4
